Candidate Homo sapiens genes, from OCR of the figure and alias matching: SMAD2, SMAD4, SMAD3, SMAD7, APC, SMAD6, PDK1, CTNNB1

Caption: In the classical TGF-β1-SMAD-3 pathway, binding of ligands to constitutively active type II receptor phosphorylates the type I receptor, which in turn propagates the signal by phosphorylating the R-SMADs (SMAD-2 and SMAD-3). Receptor-mediated phosphorylation of R-SMADs promote association with Co-SMAD (SMAD-4), resulting in nuclear translocation to modulates the target gene expression. We identified that GSK-3β exerts a critical brake on the classical TGF-β1-SMAD-3 pathway through direct interactions and also through β-catenin signaling. Specifically, GSK-3β interacts with, and thereby maintains, the low-level activity of SMAD-3, in which deletion or inhibition of GSK-3β, leads to aberrant hyperactivation of TGF-β1-SMAD-3 signaling and myocardial fibrosis. Furthermore, it well established that GSK-3β is required for phosphorylation and proteasomal ubiquitination of β-catenin. Inhibition of GSK-3 leads to accumulation and nuclear translocation of β-catenin, another important modulator of TGF-β1-SMAD-3 signaling. Thus, GSK-3 exerts dual control on TGF-β1-SMAD-3 signaling, by direct interaction and indirectly by modulating the β-catenin signaling. Dvl, disheveled; PDK1, 3-phosphoinositide-dependent protein kinase 1; TβR, TGF-β1 receptor; RTK, receptor tyrosine kinase; APC, adenomatous polyposis coli.
Paper: Entanglement of GSK-3β, β-catenin and TGF-β1 signaling network to regulate myocardial fibrosis. Yuanjun Guo, et al. J Mol Cell Cardiol. ;110:109-120. PMC5581678, F2
Pathway figure: Entanglement of GSK-3B, Beta-catenin and TGFB1 signaling network to regulate myocardial fibrosis
